Organism: Saccharomyces cerevisiae S288C
EC: 2.7.1.227
Location: Golgi apparatus, Golgi stack membrane; Multi-pass membrane protein
General function: Involved in catalytic activity
Specific function: Catalyzes the addition of a phosphorylinositol group onto ceramide to form inositol phosphorylceramide, an essential step in sphingolipid biosynthesis

Reactions:
1D-myo-inositol 1-phosphate + N-(24-hydroxytetracosanoyl)sphinganine <=> inositol-P-ceramide C (C26)
1D-myo-inositol 1-phosphate + N-(26-hydroxyhexacosanoyl)sphinganine <=> inositol-P-ceramide C (C26)
N-(24-Hydroxytetracosanoyl)phytosphingosine + 1D-myo-inositol 1-phosphate <=> inositol-P-ceramide C (C26)
N-(26-Hydroxyhexacosanyl)phytosphingosine + 1D-myo-inositol 1-phosphate <=> inositol-P-ceramide C (C26)

Metabolites:
N-(24-hydroxytetracosanoyl)sphinganine; N-(26-hydroxyhexacosanoyl)sphinganine; N-(24-Hydroxytetracosanoyl)phytosphingosine; N-(26-Hydroxyhexacosanyl)phytosphingosine; inositol-P-ceramide C (C26); 1D-myo-inositol 1-phosphate

Gene Ontology:
Component: cell part; membrane
Function: catalytic activity

References:
PMID 8668135, PMID 8593016, PMID 8196765, PMID 9092515, PMID 10888667, PMID 14562106, PMID 16847258, PMID 17330950, PMID 18407956, PMID 19047657

Protein: Inositol phosphorylceramide synthase (AUR1, YKL004W, UniProt P36107); also called IPC synthase, Aureobasidin A resistance protein, Phosphatidylinositol:ceramide phosphoinositol transferase